iqsec1b (ZFIN:ZDB-GENE-120813-1)
Organism: Danio rerio
Type: Gene Ontology causal activity model

Annotated activities:
- iqsec1b acts causally upstream of or within vasculature development [genetic interaction: PMID 24522833]
- iqsec1b acts causally upstream of or within lymphangiogenesis [mutant phenotype: PMID 24522833]
- iqsec1b acts causally upstream of or within angiogenesis [genetic interaction: PMID 24522833]